A lipid-related gene of Macaca mulatta (LIPID MAPS Proteome Database).

Together, these records describe Mgst2, microsomal glutathione S-transferase 2 (Macaca mulatta).